MNXR96823: Cobyrinate amidation

Reaction: Cob-II-yrinate-a-c-diamide + 2 ADP + 2 L-glutamate + 2 phosphate = 2 L-glutamine + 2 ATP + Cobyrinate + 2 H2O
Not balanced or not checked.
Compounds:
- Cob-II-yrinate-a-c-diamide (MNXM148164; biggM:cob2nda)
- ADP (MNXM40333; chebi:456216), C10H12N5O10P2, charge -3, SMILES NC1=NC=NC2=C1N=CN2[C@@H]1O[C@H](COP(=O)([O-])OP(=O)([O-])[O-])[C@@H](O)[C@H]1O
- L-glutamate (MNXM741173; chebi:29985), C5H8NO4, charge -1, SMILES [NH3+][C@@H](CCC(=O)[O-])C(=O)[O-]
- phosphate (MNXM9; chebi:43474), HO4P, charge -2, SMILES [H]OP(=O)([O-])[O-]
- L-glutamine (MNXM37; chebi:58359), C5H10N2O3, charge 0, SMILES NC(=O)CC[C@H]([NH3+])C(=O)[O-]
- ATP (MNXM3; chebi:30616), C10H12N5O13P3, charge -4, SMILES NC1=NC=NC2=C1N=CN2[C@@H]1O[C@H](COP(=O)([O-])OP(=O)([O-])OP(=O)([O-])[O-])[C@@H](O)[C@H]1O
- Cobyrinate (MNXM741357; biggM:cobya)
- H2O (WATER; mnx:WATER), H2O, charge 0, SMILES [H]O[H]

The same reaction in each source database:
- BiGG COBNAD (Cobyrinate amidation): 2 ADP C10H12N5O10P2 + 2 L-Glutamate + 2 H+ + 2 Phosphate + Cob-II-yrinate-a-c-diamide = 2 ATP C10H12N5O13P3 + 2 L-Glutamine + 2 H2O H2O + Cobyrinate
